Valine degradation (SEED subsystem)

A scenario is the conversion of a defined substrate into a defined product. Each reaction list is pooled over the scenarios named above it and their alternative paths, so a single conversion may use only some of its reactions.

Scenarios: IsobutyrylCoA to Methylmalonate semialdehyde (2 paths); Methylmalonate semialdehyde to PropanoylCoA; Valine to IsobutyrylCoA
  2-Oxoglutarate + L-Valine <=> L-Glutamate + 3-Methyl-2-oxobutanoate (EC 2.6.1.42, 2.6.1.6)
  TPP + H+ + 3-Methyl-2-oxobutanoate <=> CO2 + 2-Methyl-1-hydroxypropyl-TPP (EC 1.2.4.4)
  Lipoamide + 2-Methyl-1-hydroxypropyl-TPP <=> TPP + S-(2-Methylpropionyl)-dihydrolipoamide (EC 1.2.4.4)
  Dihydrolipoamide + Isobutyryl-CoA <=> CoA + S-(2-Methylpropionyl)-dihydrolipoamide (EC 2.3.1.168)
  Isobutyryl-CoA + A <=> Methacrylyl-CoA + AH2 (EC 1.3.8.1, 1.3.99.-, 1.3.99.12)
  H2O + Methacrylyl-CoA <=> (S)-3-Hydroxyisobutyryl-CoA (EC 4.2.1.17)
  H2O + (S)-3-Hydroxyisobutyryl-CoA => CoA + H+ + 3-Hydroxyisobutyrate (EC 3.1.2.4)
  NAD + (S)-3-Hydroxyisobutyrate <=> NADH + H+ + (S)-Methylmalonate semialdehyde (EC 1.1.1.31, 1.1.1.35)
  NAD + CoA + (S)-Methylmalonate semialdehyde <=> NADH + CO2 + Propionyl-CoA (EC 1.2.1.27)
  NAD + Enzyme N6-(dihydrolipoyl)lysine <=> NADH + H+ + Enzyme N6-(lipoyl)lysine (EC 1.8.1.4)